dibenzo(a,e)pyrene
Rattus norvegicus, Comparative Toxicogenomics Database, MeSH C041516

Dibenzo(a,e)pyrene results in increased expression of mRNA:
- Cyp1a1, Cyp1b1 (PMID 17961608)

Dibenzo(a,e)pyrene results in increased phosphorylation of protein:
- Tp53 (PMID 17961608)
